# D-serine transporter
KEGG ortholog K13629
Symbol: dsdX

Functional classification:
- KEGG Orthology (KO) > Brite Hierarchies > Protein families: signaling and cellular processes > Transporters
- Transporters > Other transporters > Electrochemical potential-driven transporters

Genes in model organisms:
- Escherichia coli K-12 MG1655: dsdX

Cross-references:
- COG: COG2610
- GO: 0015128
- TC: 2.A.8.1.5

References:
- Anfora AT and Welch RA. DsdX is the second D-serine transporter in uropathogenic Escherichia coli clinical isolate CFT073. J Bacteriol 188:6622-8 (2006) PMID:16952954
